Pathway: glycolysis
Organism: Streptomyces avermitilis (strain ATCC 31267 / DSM 46492 / JCM 5070 / NBRC 14893 / NCIMB 12804 / NRRL 8165 / MA-4680)

Class: Carbohydrate degradation

Sub-pathway: D-glyceraldehyde 3-phosphate and glycerone phosphate from D-glucose
Step 2 of 4: Glucose-6-phosphate isomerase 1, gene pgi1 (SAV_1770), UniProt Q82M90, EC 5.3.1.9
  alpha-D-glucose 6-phosphate = beta-D-fructose 6-phosphate [RHEA:11816]
  Location: Cytoplasm
  Evidence for the pathway: by sequence model
Step 2 of 4: Glucose-6-phosphate isomerase 2, gene pgi2 (SAV_6302), UniProt Q829V7, EC 5.3.1.9
  alpha-D-glucose 6-phosphate = beta-D-fructose 6-phosphate [RHEA:11816]
  Location: Cytoplasm
  Evidence for the pathway: by sequence model

Sub-pathway: D-glyceraldehyde 3-phosphate from glycerone phosphate
Step 1 of 1: Triosephosphate isomerase, gene tpiA (SAV_6298), UniProt Q829W1, EC 5.3.1.1
  D-glyceraldehyde 3-phosphate = dihydroxyacetone phosphate [RHEA:18585]
  Location: Cytoplasm
  Evidence for the pathway: by sequence model

Sub-pathway: pyruvate from D-glyceraldehyde 3-phosphate
Step 1 of 5: Glyceraldehyde-3-phosphate dehydrogenase 1, gene gap1 (SAV_2990), UniProt Q82IZ2, EC 1.2.1.12
  D-glyceraldehyde 3-phosphate + phosphate + NAD(+) = (2R)-3-phospho-glyceroyl phosphate + NADH + H(+) [RHEA:10300] PMID:16681390
  Regulation: Resistant to pentalenolactone.
  Location: Cytoplasm
  Function: Catalyzes the oxidative phosphorylation of glyceraldehyde 3-phosphate (G3P) to 1,3-bisphosphoglycerate (BPG) using the cofactor NAD. The first reaction step involves the formation of a hemiacetal intermediate between G3P and a cysteine residue, and this hemiacetal intermediate is then oxidized to a thioester, with concomitant reduction of NAD to NADH. The reduced NADH is then exchanged with the second NAD, and the thioester is attacked by a nucleophilic inorganic phosphate to produce BPG.
  Evidence for the pathway: curator inference
Step 1 of 5: Glyceraldehyde-3-phosphate dehydrogenase 2, gene gap2 (SAV_6296), UniProt Q829W3, EC 1.2.1.12
  D-glyceraldehyde 3-phosphate + phosphate + NAD(+) = (2R)-3-phospho-glyceroyl phosphate + NADH + H(+) [RHEA:10300] PMID:16681390
  Regulation: Inhibited by pentalenolactone.
  Location: Cytoplasm
  Evidence for the pathway: curator inference
Step 2 of 5: Phosphoglycerate kinase, gene pgk (SAV_6297), UniProt Q829W2, EC 2.7.2.3
  (2R)-3-phosphoglycerate + ATP = (2R)-3-phospho-glyceroyl phosphate + ADP [RHEA:14801]
  Location: Cytoplasm
  Evidence for the pathway: by sequence model
Step 3 of 5: 2,3-bisphosphoglycerate-dependent phosphoglycerate mutase, gene gpmA (SAV_3979), UniProt Q82GB8, EC 5.4.2.11
  (2R)-2-phosphoglycerate = (2R)-3-phosphoglycerate [RHEA:15901]
  Evidence for the pathway: by sequence model
Step 4 of 5: Enolase, gene eno (SAV_3533), UniProt Q82HH5, EC 4.2.1.11
  (2R)-2-phosphoglycerate = phosphoenolpyruvate + H2O [RHEA:10164]
  Cofactors: Mg(2+)
  Location: Cytoplasm. Secreted. Cell surface
  Function: Catalyzes the reversible conversion of 2-phosphoglycerate (2-PG) into phosphoenolpyruvate (PEP). It is essential for the degradation of carbohydrates via glycolysis.
  Evidence for the pathway: by sequence model
